H19 in regulating dopaminergic neuron loss in PD
LncRNA H19 diminishes dopaminergic neuron loss by mediating microRNA-301b-3p in Parkinson’s disease via the HPRT1-mediated Wnt/β-catenin signaling pathway. Jingjing Jiang, et al. Aging (Albany NY). 2020 May 31;12(10):8820-8836. PMC7288916, Figure 8

Schematic representation of H19 in regulating dopaminergic neuron loss in PD. H19 upregulates the expression of HPRT1 by binding to miR-301b-3p. Overexpression of HPRT1 could activate the Wnt/β-catenin signaling pathway, thus promoting the mRNA expression of Nurr-1, Pitx-3, Ngn-2 and NeuroD1 in the substantia nigra tissues, which ultimately rescues the dopaminergic neuron loss in this 6-OHDA-induced PD mouse model.

Candidate Homo sapiens genes, from OCR of the figure and alias matching: H19, HPRT1, CTNNB1, PITX3, NEUROD1
